Organism: Homo sapiens

Complexes listed under this subunit:
1. [this subunit], IL17F [PDB; PDB:6hg4, PDB:6hg9]

Subunit: IL17RC